MEP pathway
Characterization of the Mycobacterium tuberculosis 4-Diphosphocytidyl-2-C-Methyl-d-Erythritol Synthase: Potential for Drug Development . Hyungjin Eoh, et al. J Bacteriol. 2007 Dec;189(24):8922-8927. PMC2168624, FIG. 1

MEP pathway. The reaction catalyzed by CDP-ME synthase (IspD) is highlighted. In M. tuberculosis, IPP and DMAPP are synthesized through the activities of a cascade of enzymes (DXS through IspH). DXS, 1-deoxy-d-xylulose 5-phosphate synthase; IspC, 1-deoxy-d-xylulose 5-phosphate reductoisomerase; IspD, 4-diphosphocytidyl-2-C-methyl-d-erythritol synthase; IspE, 4-diphosphocytidyl-2-C-methyl-d-erythritol kinase; IspF, 2-C-methyl-d-erythritol 2,4-cyclodiphosphate synthase; IspG, 1-hydroxy-2-methyl-2-(E)-butenyl 4-diphosphate synthase; IspH, 1-hydroxy-2-methyl-2-(E)-butenyl 4-diphosphate reductase. Identification numbers have been included for M. tuberculosis enzymes for which there is experimental evidence of activity.

Candidate Homo sapiens genes, from OCR of the figure and alias matching: SLC25A1
